S-adenosylmethioninamine biosynthesis in Prochlorococcus marinus (strain MIT 9211)

Class: Amine and polyamine biosynthesis

Sub-pathway: S-adenosylmethioninamine from S-adenosyl-L-methionine
Step 1 of 1: S-adenosylmethionine decarboxylase proenzyme, gene speH (P9211_16921), UniProt A9BCR1, EC 4.1.1.50
  S-adenosyl-L-methionine + H(+) = S-adenosyl 3-(methylsulfanyl)propylamine + CO2 [RHEA:15981]
  Cofactors: pyruvate
  Evidence for the pathway: by sequence model
